VAB2 (SGD:S000000731)
GO-CAM causal activity model. Organism: Saccharomyces cerevisiae S288C.

Annotated activities:
- VAB2 has no recorded molecular function [no data found: GO_REF:0000015]
- VAB2 acts in regulation of protein localization [mutant phenotype: PMID 23547030]
- VAB2 acts in endosome organization [mutant phenotype: PMID 23547030]
Other statements:
- VAB2 (located in cytoplasm) [high throughput direct assay: PMID 14562095]
- VAB2 (part of BLOC-1 complex) [direct assay: PMID 23547030]